Text mining of the figure suggests these Homo sapiens genes: GRB2, SMAD4, SMAD3

Caption: The Erk non-Smad pathway. TGF-β can induce phosphorylation of tyrosine residues on both type I and type II receptors and/or on Shc. The phosphorylated tyrosines are capable of recruiting Grb2/Sos to activate Erk through Ras, Raf, and their downstream MAPK cascades. Erk then regulates target gene transcription through its downstream transcription factors in conjunction with Smads to control EMT. Erk can also inhibit R-Smad activities through phosphorylation of R-Smads.
Paper: Non-Smad pathways in TGF-β signaling. Ying E Zhang. Cell Res. ;19(1):128-139. PMC2635127, Figure 1
Pathway figure: Erk non-Smad pathway
